Organism: Methanocaldococcus vulcanius (strain ATCC 700851 / DSM 12094 / M7) (Methanococcus vulcanius)

Sub-pathway: pimeloyl-CoA from pimelate
Step 1 of 1: 6-carboxyhexanoate--CoA ligase, gene bioW (Metvu_0266), UniProt C9REY1, EC 6.2.1.14
  heptanedioate + ATP + CoA = 6-carboxyhexanoyl-CoA + AMP + diphosphate [RHEA:14781]
  Cofactors: Mg(2+)
  Function: Catalyzes the transformation of pimelate into pimeloyl-CoA with concomitant hydrolysis of ATP to AMP.
  Evidence for the pathway: by sequence model

Pathway: pimeloyl-CoA biosynthesis (metabolic intermediate metabolism) in Methanocaldococcus vulcanius (strain ATCC 700851 / DSM 12094 / M7) (Methanococcus vulcanius).
